RHEA:61368: 4-methylumbelliferone sulfate(in) + ATP + H2O = 4-methylumbelliferone sulfate(out) + ADP + phosphate + H(+)

Left side:
- 4-methylumbelliferone sulfate [4-methylumbelliferone sulfate(1−)] (inside): CHEBI:144581; formula C10H7O6S, charge -1; SMILES Cc1cc(=O)oc2cc(OS(=O)(=O)[O-])ccc12
- ATP [ATP(4−)]: CHEBI:30616; formula C10H12N5O13P3, charge -4; SMILES Nc1ncnc2c1ncn2[C@@H]1O[C@H](COP(=O)([O-])OP(=O)([O-])OP(=O)([O-])[O-])[C@@H](O)[C@H]1O
- H2O [water]: CHEBI:15377; formula H2O, charge 0; SMILES O
Right side:
- 4-methylumbelliferone sulfate [4-methylumbelliferone sulfate(1−)] (outside): CHEBI:144581; formula C10H7O6S, charge -1; SMILES Cc1cc(=O)oc2cc(OS(=O)(=O)[O-])ccc12
- ADP [ADP(3−)]: CHEBI:456216; formula C10H12N5O10P2, charge -3; SMILES Nc1ncnc2c1ncn2[C@@H]1O[C@H](COP(=O)([O-])OP(=O)([O-])[O-])[C@@H](O)[C@H]1O
- phosphate [hydrogenphosphate]: CHEBI:43474; formula HO4P, charge -2; SMILES O=P([O-])([O-])O
- H(+) [hydron]: CHEBI:15378; formula H, charge 1; SMILES [H+]
Reaction SMILES (left to right): CC1=CC(=O)O/C2=C\C(OS(=O)(=O)[O-])=C/C=C\12.NC1=NC=NC2=C1N=CN2[C@@H]1O[C@H](COP(=O)([O-])OP(=O)([O-])OP(=O)([O-])[O-])[C@@H](O)[C@H]1O.[H]O[H]>>CC1=CC(=O)O/C2=C\C(OS(=O)(=O)[O-])=C/C=C\12.NC1=NC=NC2=C1N=CN2[C@@H]1O[C@H](COP(=O)([O-])OP(=O)([O-])[O-])[C@@H](O)[C@H]1O.O=P([O-])([O-])O.[H+]
Status: approved, transport across a membrane, chemically balanced.

Enzymes curated in Swiss-Prot (6 proteins, 6 organisms):
- Homo sapiens (Human): ABCG2, Broad substrate specificity ATP-binding cassette transporter ABCG2 (Q9UNQ0; physiological direction left-to-right; experimental; PMID:12682043)
- Bos taurus (Bovine): ABCG2, Broad substrate specificity ATP-binding cassette transporter ABCG2 (Q4GZT4; physiological direction left-to-right; by similarity)
- Macaca mulatta (Rhesus macaque): ABCG2, Broad substrate specificity ATP-binding cassette transporter ABCG2 (Q5MB13; physiological direction left-to-right; by similarity)
- Mus musculus (Mouse): Abcg2, Broad substrate specificity ATP-binding cassette transporter ABCG2 (Q7TMS5; physiological direction left-to-right; by similarity)
- Rattus norvegicus (Rat): Abcg2, Broad substrate specificity ATP-binding cassette transporter ABCG2 (Q80W57; physiological direction left-to-right; by similarity)
- Sus scrofa (Pig): ABCG2, Broad substrate specificity ATP-binding cassette transporter ABCG2 (Q8MIB3; physiological direction left-to-right; by similarity)

Literature: PMID:12682043
